Activation, beta-2 adrenergic receptor leads to Increased Intracellular cAMP Levels
Key event relationship 3416, AOP-Wiki
Upstream event: Activation, beta-2 adrenergic receptor
Downstream event: Increased Intracellular cAMP Levels

Part of:
- β-adrenergic receptor agonists leading to arrhythmias. (AOP 554)